(1-hydroxycyclohexan-1-yl)acetyl-CoA cyclohexanone-lyase
KEGG reaction R02232

[Equation]
(1-Hydroxycyclohexan-1-yl)acetyl-CoA <=> Acetyl-CoA + Cyclohexanone

[Compounds]
Acetyl-CoA (C00024, C23H38N7O17P3S)
Cyclohexanone (C00414, C6H10O)
(1-Hydroxycyclohexan-1-yl)acetyl-CoA (C04316, C29H48N7O18P3S)

[Substrate-product pairs]
Acetyl-CoA / (1-Hydroxycyclohexan-1-yl)acetyl-CoA (RC00663)
Cyclohexanone / (1-Hydroxycyclohexan-1-yl)acetyl-CoA (RC00664)

[Enzymes]
(1-hydroxycyclohexan-1-yl)acetyl-CoA lyase (EC 4.1.3.35)

[Cross-references]
RHEA: 23871
